Organism: Homo sapiens

Regulation collected from pathway and interaction resources:
1. AR (Androgen receptor) regulates transcription of [this gene product] [HTRIdb; PMID 20610535]
2. Binding partners, no direction known: DYNLL1 [HINT, IntAct; PMID 26496610, 33961781, 35271311, 35914814]

Intercellular roles and location: intracellular

Target: MORC3
Identifier: Q14149
Protein name: MORC family CW-type zinc finger protein 3